Pathway: chlorophyll biosynthesis (light-independent)
Organism: Synechococcus elongatus (strain ATCC 33912 / PCC 7942 / FACHB-805) (Anacystis nidulans R2)

Class: Porphyrin-containing compound metabolism

Member: Magnesium-protoporphyrin IX monomethyl ester [oxidative] cyclase, gene acsF (Synpcc7942_1907), UniProt Q31LY2, EC 1.14.13.81
  Mg-protoporphyrin IX 13-monomethyl ester + 3 NADPH + 3 O2 + 2 H(+) = 3,8-divinyl protochlorophyllide a + 3 NADP(+) + 5 H2O [RHEA:33235]
  Cofactors: Fe cation
  Function: Catalyzes the formation of the isocyclic ring in chlorophyll biosynthesis. Mediates the cyclase reaction, which results in the formation of divinylprotochlorophyllide (Pchlide) characteristic of all chlorophylls from magnesium-protoporphyrin IX 13-monomethyl ester (MgPMME).
  Evidence for the pathway: by sequence model
Member: Light-independent protochlorophyllide reductase subunit B, gene chlB (Synpcc7942_1838), UniProt Q8GJN0, EC 1.3.7.7
  chlorophyllide a + oxidized 2[4Fe-4S]-[ferredoxin] + 2 ADP + 2 phosphate = protochlorophyllide a + reduced 2[4Fe-4S]-[ferredoxin] + 2 ATP + 2 H2O [RHEA:28202]
  Cofactors: [4Fe-4S] cluster
  Evidence for the pathway: by sequence model
Member: Light-independent protochlorophyllide reductase iron-sulfur ATP-binding protein, gene chlL (Synpcc7942_1419), UniProt P54207, EC 1.3.7.7
  chlorophyllide a + oxidized 2[4Fe-4S]-[ferredoxin] + 2 ADP + 2 phosphate = protochlorophyllide a + reduced 2[4Fe-4S]-[ferredoxin] + 2 ATP + 2 H2O [RHEA:28202]
  Cofactors: [4Fe-4S] cluster
  Evidence for the pathway: by sequence model
Member: Light-independent protochlorophyllide reductase subunit N, gene chlN (Synpcc7942_1420), UniProt P54208, EC 1.3.7.7
  chlorophyllide a + oxidized 2[4Fe-4S]-[ferredoxin] + 2 ADP + 2 phosphate = protochlorophyllide a + reduced 2[4Fe-4S]-[ferredoxin] + 2 ATP + 2 H2O [RHEA:28202]
  Cofactors: [4Fe-4S] cluster
  Evidence for the pathway: by sequence model
